# PLAG1 (PLAG1 zinc finger)

Organism: Homo sapiens
Source: PhosphoSitePlus regulatory sites

Modified sites with a known effect (3):
- K244 sumoylation: NQELLKVkTEPVDFL | function: intracellular localization | process: cell growth, induced; transcription, inhibited | PMID 15208321; 16207715
- K263 sumoylation: CNVSVPIkDELLPVM | function: intracellular localization | process: cell growth, induced; transcription, inhibited | PMID 15208321; 16207715
- K353 sumoylation: PEKEQPLkGEIESYL | function: intracellular localization | process: cell growth, induced; transcription, inhibited | PMID 16207715

Protein type: C2H2-type zinc finger protein; DNA-binding; Oncoprotein; Transcription factor
UniProt: Q6DJT9
